Reaction: 3',4'-Anhydrovinblastine <-> Vinblastine (SABIO-RK)
Pathways: Biosynthesis of secondary metabolites; Indole alkaloid biosynthesis
KEGG Reaction: R05859